Whole-Genome Sequencing and Comparative Analysis of Mycobacterium brisbanense Reveals a Possible Soil Origin and Capability in Fertiliser Synthesis
Whole-Genome Sequencing and Comparative Analysis of Mycobacterium brisbanense Reveals a Possible Soil Origin and Capability in Fertiliser Synthesis. Wei Yee Wee, et al. PLoS One. 2016;11(3):e0152682. PMC4816395, Fig 5

UM_WWY possess a gene encoding for a putative enzyme arginase (EC 3.5.3.1) which hydrolyzes arginine into ornithine and urea. EC 6.3.4.5 = Argininosuccinate synthetase; EC 4.3.2.1 = Argininosuccinate lyase; EC 2.1.3.3 = Ornithine transcarbamoylase.
